perampanel
Homo sapiens, Comparative Toxicogenomics Database, MeSH C551441

Interactions in context:
- CYP1A2 protein results in increased metabolism of perampanel (PMID 35200000)

Effects on cell and tissue processes:
- [Carbamazepine results in increased xenobiotic metabolic process] which results in increased metabolism of perampanel, in Liver, Cell Line, Tumor (PMID 35597399)
- [Phenobarbital results in increased xenobiotic metabolic process] which results in increased metabolism of perampanel, in Liver, Cell Line, Tumor (PMID 35597399)
- [Rifampin results in increased xenobiotic metabolic process] which results in increased metabolism of perampanel, in Liver, Cell Line, Tumor (PMID 35597399)
